Drug: Urapidil (JP19/INN)
KEGG drug D01333
Also called: Ebrantil (TN)

Properties:
- Formula: C20H29N5O3
- Exact mass: 387.2270
- Mol weight: 387.48

Efficacy:
- Antidysuria, Antihypertensive, alpha1-Adrenergic receptor antagonist

Targets:
- ADRA1

Pathways of the targets:
- Neuroactive ligand-receptor interaction (hsa04080)
- Adrenergic signaling in cardiomyocytes (hsa04261)
- Vascular smooth muscle contraction (hsa04270)

Metabolism:
- Enzyme: CYP2D6

Class:
- Cardiovascular agent
- DG01466  Adrenergic receptor antagonist
- DG01465  alpha-Adrenergic receptor antagonist
- DG01457  alpha1-Adrenergic receptor antagonist
- DG01739  Peripherally-acting antiadrenergic
- DG03231  Antihypertensive
- Metabolizing enzyme substrate
- DG01644  CYP2D6 substrate

Classification:
- Anatomical Therapeutic Chemical (ATC) classification > C CARDIOVASCULAR SYSTEM > C02 ANTIHYPERTENSIVES > C02C ANTIADRENERGIC AGENTS, PERIPHERALLY ACTING > C02CA Alpha-adrenoreceptor antagonists > C02CA06 Urapidil
- Therapeutic category of drugs in Japan > 2  Agents affecting individual organs > 21  Cardiovascular agents > 214  Antihypertensives > 2149  Others
- Therapeutic category of drugs in Japan > 2  Agents affecting individual organs > 25  Urogenital and anal organ agents > 259  Miscellaneous > 2590  Miscellaneous
- Drug groups > Cardiovascular agent > DG01466  Adrenergic receptor antagonist > DG01465  alpha-Adrenergic receptor antagonist > DG01457  alpha1-Adrenergic receptor antagonist > DG00257  Urapidil
- Drug groups > Cardiovascular agent > DG01739  Peripherally-acting antiadrenergic > DG00257  Urapidil
- Drug groups > Cardiovascular agent > DG03231  Antihypertensive > DG00257  Urapidil
- Drug groups > Metabolizing enzyme substrate > DG01644  CYP2D6 substrate > DG00257  Urapidil
- Drug classes > Cardiovascular agent > DG03231  Antihypertensive
- Target-based classification of drugs > G Protein-coupled receptors > Rhodopsin family > Adrenaline > ADRA1
- Drugs listed in the Japanese Pharmacopoeia > Chemicals
- Drug metabolizing enzymes and transporters [br08309.html] > Drug metabolizing enzymes

Comment:
- Therapeutic category: 2149 2590
- ATC code: C02CA06
- Chemical structure group: DG00257
- Product (DG00257): D01333<JP>

Cross-references:
- CAS: 34661-75-1
- PubChem: 7848396
- ChEBI: 32278
- LigandBox: D01333
- NIKKAJI: J19.690H
